AQR: innate immunity interactions
Curated in InnateDB. Organism: Homo sapiens.

- BMI1 interacts with AQR (physical association). coimmunoprecipitation, epithelial cell, prostate gland, PMID 24457600; affinity chromatography technology, PMID 24457600
- RNF2 interacts with AQR (physical association). anti bait coimmunoprecipitation, epithelial cell, prostate gland, PMID 24457600; affinity chromatography technology, PMID 24457600
- SUZ12 interacts with AQR (physical association). anti bait coimmunoprecipitation, epithelial cell, prostate gland, PMID 24457600; affinity chromatography technology, PMID 24457600